Tissue-wide metabolomics reveals wide impact of gut microbiota on mice metabolite composition
Tissue-wide metabolomics reveals wide impact of gut microbiota on mice metabolite composition. Iman Zarei, et al. Sci Rep. 2022;12:15018. PMC9440220, F9

Summary of the fate of key metabolites (arginine, proline, urea, and ornithine) in the arginine and proline metabolism (urea cycle). Catabolism of dietary amino acids leads to the production of ammonia. Ammonia further undergoes conversion to urea via the urea cycle. In mammals with conventional gut microbiota, urea is broken down to ammonia and CO2 by bacterial urease. The ammonia produced by microbiota is released into the GI tract and is taken up by host cells and serves as a substrate to synthesize arginine in the urea cycle. Within the urea cycle, arginine is then converted into urea and ornithine. Simultaneously, ornithine can also be synthesized by gut bacteria. Ornithine produced from the two mentioned pathways, can enter the arginine biosynthesis pathway to synthesize more arginine; nevertheless, the bacterial inhibition of arginine biosynthesis can be inhibited by some bacteria. This excess amount of arginine can either enter the arginine and proline biosynthesis pathways or the urea cycle.
